Organism: Homo sapiens

Regulation collected from pathway and interaction resources:
- AR (Androgen receptor) regulates transcription of [this gene product] [HTRIdb; PMID 20610535]

Intercellular roles and location: adhesion, cell adhesion, cell surface, intracellular, plasma membrane, plasma membrane transmembrane, transmembrane, transmembrane predicted

Target: CDHR5
Identifier: Q9HBB8
Protein name: Cadherin-related family member 5